Proposed Pathway for Camptothecin Biosynthesis in C
Metabolite Diversity in Alkaloid Biosynthesis: A Multilane (Diastereomer) Highway for Camptothecin Synthesis in Camptotheca acuminata. Radin Sadre, et al. Plant Cell. 2016 Aug;28(8):1926-1944. PMC5006703, Figure 1

Proposed Pathway for Camptothecin Biosynthesis in C. acuminata.Camptothecin (12) is synthesized from the central precursor strictosidinic acid (5) derived from condensation of tryptamine (4) and the iridoid secologanic acid (3), a monoterpenoid glycoside. In vivo labeling experiments with deuterated [α,α,β,β-d4]-tryptamine resulted in labeling of strictosidinic acid and downstream metabolites with the number and the likely positions of deuterium (D) indicated in red. Enzyme activities are indicated. TDC1 and CYC1 were identified and characterized in this study. 7-DLS, 7-deoxyloganetic acid synthase; 7-DLGT, 7-deoxyloganetic acid glucosyltransferase; 7-DLH, 7-deoxyloganic acid hydroxylase; SLAS, secologanic acid synthase; STRAS, strictosidinic acid synthase; DH, dehydration; RD, reduction.
